SIR1 (SGD:S000001809)
GO-CAM causal activity model. Organism: Saccharomyces cerevisiae S288C.

Annotated activities:
- SIR1 acts in heterochromatin formation [PMID 2684414]
- SIR1 has no recorded molecular function [GO_REF:0000015]
- SIR1 acts in silent mating-type cassette heterochromatin formation [PMID 12897051]
Other statements:
- SIR1 (part of chromatin silencing complex) [PMID 8622770]